YWHAB: pathway-derived functional interactions
Reactome functional interaction network. Organism: Homo sapiens.

- YWHAB acts on [activation, catalysis, inhibition, same complex, same reaction, shared input] KSR1.
- YWHAB acts on [activation, same complex, shared input] LNPEP.
- YWHAB acts on [activation] CRTC2, EIF4E, EIF4EBP1, RPS6KB1, SLC2A4, VAMP2.
- YWHAB acts on and is acted on by [activation, catalysis, same complex, same reaction, shared input] BRAF.
- YWHAB acts on and is acted on by [activation, catalysis, same complex, shared input] HRAS, KRAS, NRAS.
- YWHAB acts on and is acted on by [catalysis, same complex, shared input] ARAF.
- YWHAB acts on and is inhibited (-) by [activation, inhibition] FKBP1A.
- YWHAB inhibits (-) [inhibition, same complex, shared input] RAP1A, TSC2.
- YWHAB inhibits (-) [inhibition] AGK, AKAP9, FAM131B, KIAA1549, PAPSS1, PPP2CB, PPP2R5A, PPP2R5B, PPP2R5D, PPP2R5E, RAP1B, RAP1GAP, SIPA1, SND1, TRIM24.
- YWHAB inhibits (-) and is acted on by [activation, inhibition] PPP2CA, PPP2R2A, PPP2R2B.
- YWHAB is acted on by [activation, catalysis, inhibition, same complex, same reaction, shared input] RAF1.
- YWHAB is acted on by [activation, catalysis, inhibition, same complex, shared input] MAP2K1, MAP2K2, MAPK1, MAPK3.
- YWHAB is acted on by [activation, same reaction] AKT1.
- YWHAB is acted on by [activation] CSNK1A1, CSNK1D, CSNK1E, CSNK1G1, CSNK1G2, CSNK1G3, MAP3K11, PHB1, PIN1, PPP2R1A, PRKCA, RAN, XPO1.
- YWHAB is acted on by [catalysis] MRAS, PPP1CB, PPP1CC, PPP3CC, PPP3R1, PPP5C, SHOC2.
- YWHAB is functionally linked, without direction, to [catalysis, inhibition, same complex, shared input] MARK3.
- YWHAB is functionally linked, without direction, to [same complex, same reaction, shared input] DDIT4, PEBP1.
- YWHAB is functionally linked, without direction, to [same complex, shared input] BAD, CBY1, CDC25B, CDC25C, CDKN1B, CRK, CTNNB1, DEPTOR, FOXO1, FOXO3, FOXO4, HDAC4, HDAC5, ITGA6, ITGB4, KIDINS220, MITF, MST1, MST1R, NGF, NTRK1, SIK1, SIK3, SNCA, TBC1D1, TNPO1, YAP1, ZFP36, ZFP36L1.
- YWHAB is functionally linked, without direction, to [same complex] CALM3, TSC1.
- YWHAB is functionally linked, without direction, to [same reaction] AKT2, AKT3.
- YWHAB is functionally linked, without direction, to [shared input] KPNA1, SFN, YWHAE, YWHAG, YWHAH, YWHAQ, YWHAZ.
- YWHAB is inhibited by (-) [inhibition, same complex, same reaction, shared input] RAP1GAP2.
- YWHAB is inhibited by (-) [inhibition, same complex, shared input] AKT1S1, LAMTOR1, LAMTOR2, LAMTOR3, LAMTOR4, LAMTOR5, MLST8, MTOR, RHEB, RPTOR, RRAGA, RRAGB, RRAGC, RRAGD, SLC38A9, TBC1D4.
- YWHAB is inhibited by (-) [inhibition] BRAP.